RNA polymerase II complex, incomplete (CDK8 complex), chromatin structure modifying

Organism: Homo sapiens

Subunits:
Cyclin-C (CCNC, UniProt P24863). Component of the Mediator complex, a coactivator involved in regulated gene transcription of nearly all RNA polymerase II-dependent genes. Mediator functions as a bridge to convey information from gene-specific regulatory proteins to the basal RNA polymerase II transcription machinery. Mediator is recruited to promoters by direct interactions with regulatory proteins and serves as a scaffold for the assembly of a functional preinitiation complex with RNA polymerase II and the general transcription factors. Binds to and activates cyclin-dependent kinase CDK8 that phosphorylates the CTD (C-terminal domain) of the large subunit of RNA polymerase II (RNAp II), which may inhibit the formation of a transcription initiation complex.
Cyclin-H (CCNH, UniProt P51946). Regulates CDK7, the catalytic subunit of the CDK-activating kinase (CAK) enzymatic complex. CAK activates the cyclin-associated kinases CDK1, CDK2, CDK4 and CDK6 by threonine phosphorylation. CAK complexed to the core-TFIIH basal transcription factor activates RNA polymerase II by serine phosphorylation of the repetitive C-terminal domain (CTD) of its large subunit (POLR2A), allowing its escape from the promoter and elongation of the transcripts. Involved in cell cycle control and in RNA transcription by RNA polymerase II. Its expression and activity are constant throughout the cell cycle.
Cell division protein kinase 8 (CDK8, UniProt P49336), EC 2.7.11.22; 2.7.11.23. Component of the Mediator complex, a coactivator involved in regulated gene transcription of nearly all RNA polymerase II-dependent genes. Mediator functions as a bridge to convey information from gene-specific regulatory proteins to the basal RNA polymerase II transcription machinery. Mediator is recruited to promoters by direct interactions with regulatory proteins and serves as a scaffold for the assembly of a functional preinitiation complex with RNA polymerase II and the general transcription factors. Phosphorylates the CTD (C-terminal domain) of the large subunit of RNA polymerase II (RNAp II), which may inhibit the formation of a transcription initiation complex. Phosphorylates CCNH leading to down-regulation of the TFIIH complex and transcriptional repression. Recruited through interaction with MAML1 to hyperphosphorylate the intracellular domain of NOTCH, leading to its degradation
General transcription factor IIF subunit 1 (GTF2F1, UniProt P35269). TFIIF is a general transcription initiation factor that binds to RNA polymerase II and helps to recruit it to the initiation complex in collaboration with TFIIB. It promotes transcription elongation.
Mediator of RNA polymerase II transcription subunit 21 (MED21, UniProt Q13503). Component of the Mediator complex, a coactivator involved in the regulated transcription of nearly all RNA polymerase II-dependent genes. Mediator functions as a bridge to convey information from gene-specific regulatory proteins to the basal RNA polymerase II transcription machinery. Mediator is recruited to promoters by direct interactions with regulatory proteins and serves as a scaffold for the assembly of a functional preinitiation complex with RNA polymerase II and the general transcription factors.
SWI/SNF-related matrix-associated actin-dependent regulator of chromatin subfamily B member 1 (SMARCB1, UniProt Q12824). Core component of the BAF (hSWI/SNF) complex. This ATP-dependent chromatin-remodeling complex plays important roles in cell proliferation and differentiation, in cellular antiviral activities and inhibition of tumor formation. The BAF complex is able to create a stable, altered form of chromatin that constrains fewer negative supercoils than normal. This change in supercoiling would be due to the conversion of up to one-half of the nucleosomes on polynucleosomal arrays into asymmetric structures, termed altosomes, each composed of 2 histones octamers. Stimulates in vitro the remodeling activity of SMARCA4/BRG1/BAF190A. Involved in activation of CSF1 promoter. Belongs to the neural progenitors-specific chromatin remodeling complex (npBAF complex) and the neuron-specific chromatin remodeling complex (nBAF complex). During neural development a switch from a stem/progenitor to a post-mitotic chromatin remodeling mechanism occurs as neurons exit the cell cycle and become committed to their adult state. The transition from proliferating neural stem/progenitor cells to post-mitotic neurons requires a switch in subunit composition of the npBAF and nBAF complexes. As neural progenitors exit mitosis and differentiate into neurons, npBAF complexes which contain ACTL6A/BAF53A and PHF10/BAF45A, are exchanged for homologous alternative ACTL6B/BAF53B and DPF1/BAF45B or DPF3/BAF45C subunits in neuron-specific complexes (nBAF). The npBAF complex is essential for the self-renewal/proliferative capacity of the multipotent neural stem cells. The nBAF complex along with CREST plays a role regulating the activity of genes essential for dendrite growth (By similarity). Plays a key role in cell-cycle control and causes cell cycle arrest in G0/G1.
SWI/SNF complex subunit SMARCC1 (SMARCC1, UniProt Q92922). Involved in transcriptional activation and repression of select genes by chromatin remodeling (alteration of DNA-nucleosome topology). May stimulate the ATPase activity of the catalytic subunit of the complex. Belongs to the neural progenitors-specific chromatin remodeling complex (npBAF complex) and the neuron-specific chromatin remodeling complex (nBAF complex). During neural development a switch from a stem/progenitor to a post-mitotic chromatin remodeling mechanism occurs as neurons exit the cell cycle and become committed to their adult state. The transition from proliferating neural stem/progenitor cells to post-mitotic neurons requires a switch in subunit composition of the npBAF and nBAF complexes. As neural progenitors exit mitosis and differentiate into neurons, npBAF complexes which contain ACTL6A/BAF53A and PHF10/BAF45A, are exchanged for homologous alternative ACTL6B/BAF53B and DPF1/BAF45B or DPF3/BAF45C subunits in neuron-specific complexes (nBAF). The npBAF complex is essential for the self-renewal/proliferative capacity of the multipotent neural stem cells. The nBAF complex along with CREST plays a role regulating the activity of genes essential for dendrite growth (By similarity).
SWI/SNF complex subunit SMARCC2 (SMARCC2, UniProt Q8TAQ2). Involved in transcriptional activation and repression of select genes by chromatin remodeling (alteration of DNA-nucleosome topology). Can stimulate the ATPase activity of the catalytic subunit of these complexes. May be required for CoREST dependent repression of neuronal specific gene promoters in non-neuronal cells. Belongs to the neural progenitors-specific chromatin remodeling complex (npBAF complex) and the neuron-specific chromatin remodeling complex (nBAF complex). During neural development a switch from a stem/progenitor to a post-mitotic chromatin remodeling mechanism occurs as neurons exit the cell cycle and become committed to their adult state. The transition from proliferating neural stem/progenitor cells to post-mitotic neurons requires a switch in subunit composition of the npBAF and nBAF complexes. As neural progenitors exit mitosis and differentiate into neurons, npBAF complexes which contain ACTL6A/BAF53A and PHF10/BAF45A, are exchanged for homologous alternative ACTL6B/BAF53B and DPF1/BAF45B or DPF3/BAF45C subunits in neuron-specific complexes (nBAF). The npBAF complex is essential for the self-renewal/proliferative capacity of the multipotent neural stem cells. The nBAF complex along with CREST plays a role regulating the activity of genes essential for dendrite growth (By similarity).